Candidate Homo sapiens genes, from OCR of the figure and alias matching: IRS1, STAT3, TG, APC, LIPE, CTNNB1, CD44, JUN

Caption: Putative molecular mechanisms of Wnt signaling, lipid metabolism, and IL-6 effects on insulin signaling in nonobese PCOS adipose tissue. Note that IL-6 signaling acts on both the phosphatidylinositol-3 kinase (PI3K) and the MAPK insulin signaling pathways (13) and that up-regulation of components of the MAPK pathway [P38, c-Jun-N-terminal kinase (JNK), and MAPK kinase (MEK)/ERK] further reduces insulin receptor substrate-1 (IRS-1)/PI3K activity. Also, note that free fatty acids (FFA) activate protein kinase Cθ (PKCθ), which leads to inactivation of IRS-1 (17). Furthermore, up-regulation of one of the genes involved in lipid metabolism, DHRS9, increases MEK/ERK, which further reduces IRS-1/PI3K activity (15, 16). Note that inactivation of Wnt signaling stimulates glycogen synthase kinase-3β (GSK3β) in the active form, which may result in decreased glycogenesis and GLUT4 translocation, leading to insulin resistance (22). Our preliminary data indicate up or down regulation of key components of both the Wnt and insulin signaling pathways (see legend). Changes in RNA expression are indicated by green and red ovals. APC, Adenomatous polyposis coli; ATF, activating transcription factor 1; CKI, casein kinase I; DAG, dystroglycan 1; DKK, dickkopf-1; GRB2, growth factor receptor-bound protein 2, Groucho, transducin-like enhancer of split (E(sp1) homolog, Drosophila); GS, glycogen synthase; HDAC1, histone deacetylase 1; JUN, jun proto-oncogene; LIPE, hormone-sensitive lipase; LRP, low density lipoprotein receptor-related protein 1; MYC, v-myc myelocytomatosis viral oncogene homolog (avian); NR5A2, nuclear receptor subfamily 5, group A, member 2; OCT4, octamer-binding transcription factor 4; PUFA, polyunsaturated fatty acid; sFRP, secreted Frizzled-related proteins; SHP2, protein tyrosine phosphatase, non-receptor type 11; SOX, SRY (sex determining region Y)-box.
Paper: Abnormal Expression of Genes Involved in Inflammation, Lipid Metabolism, and Wnt Signaling in the Adipose Tissue of Polycystic Ovary Syndrome. Gregorio Chazenbalk, et al. J Clin Endocrinol Metab. 2012 May;97(5):E765-E770. PMC3339894, Fig. 2
Pathway figure: Putative molecular mechanisms of Wnt signaling, lipid metabolism, and IL-6 effects on insulin signaling in nonobese PCOS adipose tissue
